MNXR205551: reaction in the MetaNetX namespace

Reaction: NADH (MNXM10) + 3'-ketolactose (MNXM1104439) + H(+) (MNXM1) = alpha-lactose (MNXM1104434) + NAD(+) (MNXM8)
Mass and charge balanced.
Compounds:
- NADH (MNXM10; chebi:57945), C21H27N7O14P2, charge -2, SMILES NC(=O)C1=CN([C@@H]2O[C@H](COP(=O)([O-])OP(=O)([O-])OC[C@H]3O[C@@H](N4C=NC5=C4N=CN=C5N)[C@H](O)[C@@H]3O)[C@@H](O)[C@H]2O)C=CC1
- 3'-ketolactose (MNXM1104439; chebi:27571), C12H20O11, charge 0, SMILES O=C1[C@@H](O)[C@H](O[C@H]2[C@H](O)[C@@H](O)[C@H](O)O[C@@H]2CO)O[C@H](CO)[C@@H]1O
- H(+) (MNXM1; mnx:PROTON), H, charge 1, SMILES [H+]
- alpha-lactose (MNXM1104434; chebi:36219), C12H22O11, charge 0, SMILES OC[C@H]1O[C@@H](O[C@H]2[C@H](O)[C@@H](O)[C@@H](O)O[C@@H]2CO)[C@H](O)[C@@H](O)[C@H]1O
- NAD(+) (MNXM8; chebi:57540), C21H26N7O14P2, charge -1, SMILES NC(=O)C1=CC=C[N+]([C@@H]2O[C@H](COP(=O)([O-])OP(=O)([O-])OC[C@H]3O[C@@H](N4C=NC5=C4N=CN=C5N)[C@H](O)[C@@H]3O)[C@@H](O)[C@H]2O)=C1

The same reaction in each source database:
- VMH HMR_4831: Nicotinamide adenine dinucleotide + Lactose => h + 3-Ketolactose + Nicotinamide adenine dinucleotide - reduced
